# NSD3
Type: protein
Organism: Homo sapiens
Identifier: Q9BZ95
Protein name: Histone-lysine N-methyltransferase NSD3

Targets:
NSD3 stabilizes MYC by binding. PMID 28205554
NSD3 up-regulates the activity of MYC by binding. PMID 28205554
NSD3 up-regulates the activity of IRF3 by methylation at Lys366. PMID 29101251